MNXR175565: MENCYT-RXN.c

Reaction: Cytochromes-B (MNXM507437) + Red-Menaquinol-8-Oxidoreductases (MNXM681081) = Ox-Menaquinone-8-Oxidoreductases (MNXM588564) + Cytochromes-B-Reduced (MNXM726612)
Not balanced or not checked.

The same reaction in each source database:
- ModelSEED rxn20186 (MENCYT-RXN.c): Cytochromes-B + Red-Menaquinol-8-Oxidoreductases = Cytochromes-B-Reduced + Ox-Menaquinone-8-Oxidoreductases
